Pathway: tRNA modification
Organism: Klebsiella pneumoniae subsp. pneumoniae (strain ATCC 700721 / MGH 78578)

Class: tRNA modification

Member: tRNA-cytidine(32) 2-sulfurtransferase, gene ttcA (KPN78578_13460), UniProt A6T886, EC 2.8.1.-
  cytidine(32) in tRNA + S-sulfanyl-L-cysteinyl-[cysteine desulfurase] + AH2 + ATP => 2-thiocytidine(32) in tRNA + L-cysteinyl-[cysteine desulfurase] + A + AMP + diphosphate + H(+) [RHEA:57048]
  Cofactors: Mg(2+), [4Fe-4S] cluster
  Location: Cytoplasm
  Evidence for the pathway: by sequence model
Member: Sulfur carrier protein TusA, gene tusA (KPN78578_37990), UniProt A6TF89
  Location: Cytoplasm
  Function: Sulfur carrier protein involved in sulfur trafficking in the cell. Part of a sulfur-relay system required for 2-thiolation during synthesis of 2-thiouridine of the modified wobble base 5-methylaminomethyl-2-thiouridine (mnm(5)s(2)U) in tRNA. Interacts with IscS and stimulates its cysteine desulfurase activity. Accepts an activated sulfur from IscS, which is then transferred to TusD, and thus determines the direction of sulfur flow from IscS to 2-thiouridine formation. Also appears to be involved in sulfur transfer for the biosynthesis of molybdopterin.
  Evidence for the pathway: by sequence model
